Pathway: L-leucine biosynthesis
Organism: Listeria innocua serovar 6a (strain ATCC BAA-680 / CLIP 11262)

Class: Amino-acid biosynthesis

Sub-pathway: L-leucine from 3-methyl-2-oxobutanoate
Step 1 of 4: 2-isopropylmalate synthase, gene leuA (lin2094), UniProt Q92A28, EC 2.3.3.13
  3-methyl-2-oxobutanoate + acetyl-CoA + H2O = (2S)-2-isopropylmalate + CoA + H(+) [RHEA:21524]
  Cofactors: Mn(2+)
  Location: Cytoplasm
  Function: Catalyzes the condensation of the acetyl group of acetyl-CoA with 3-methyl-2-oxobutanoate (2-ketoisovalerate) to form 3-carboxy-3-hydroxy-4-methylpentanoate (2-isopropylmalate).
  Evidence for the pathway: by sequence model
Step 2 of 4: 3-isopropylmalate dehydratase large subunit, gene leuC (lin2096), UniProt Q92A26, EC 4.2.1.33
  (2R,3S)-3-isopropylmalate = (2S)-2-isopropylmalate [RHEA:32287]
  Cofactors: [4Fe-4S] cluster
  Evidence for the pathway: by sequence model
Step 2 of 4: 3-isopropylmalate dehydratase small subunit, gene leuD (lin2097), UniProt Q92A25, EC 4.2.1.33
  (2R,3S)-3-isopropylmalate = (2S)-2-isopropylmalate [RHEA:32287]
  Evidence for the pathway: by sequence model
Step 3 of 4: 3-isopropylmalate dehydrogenase, gene leuB (lin2095), UniProt Q92A27, EC 1.1.1.85
  (2R,3S)-3-isopropylmalate + NAD(+) = 4-methyl-2-oxopentanoate + CO2 + NADH [RHEA:32271]
  Cofactors: Mg(2+), Mn(2+)
  Location: Cytoplasm
  Function: Catalyzes the oxidation of 3-carboxy-2-hydroxy-4-methylpentanoate (3-isopropylmalate) to 3-carboxy-4-methyl-2-oxopentanoate. The product decarboxylates to 4-methyl-2 oxopentanoate.
  Evidence for the pathway: by sequence model
